MNXR148615: peptidyl-tRNA hydrolase

Reaction: N-Substituted aminoacyl-tRNA + H2O = N-Substituted amino acid + tRNA
Mass and charge balanced.
Compounds:
- N-Substituted aminoacyl-tRNA (MNXM740051; sabiorkM:6918), C18H26NO18P2*5, charge 0, SMILES [*]C(=O)NC([*])C(=O)OC1C(COP(=O)(O)OC2C(COP(=O)(O)OC3C(CO)OC([*])C3O)OC([*])C2O)OC([*])C1O
- H2O (WATER; mnx:WATER), H2O, charge 0, SMILES [H]O[H]
- N-Substituted amino acid (MNXM741539; keggC:C03523), C3H3NO3*2, charge 0, SMILES [*]C(=O)NC([*])C(=O)O
- tRNA (MNXM91319; keggC:C00066), C15H25O16P2*3, charge 0, SMILES [*][C@@H]1O[C@H](COP(=O)(O)O[C@H]2[C@@H](O)[C@H]([*])O[C@@H]2COP(=O)(O)O[C@H]2[C@@H](O)[C@H]([*])O[C@@H]2CO)[C@@H](O)[C@H]1O
EC numbers: 3.1.1.29 (peptidyl-tRNA hydrolase)

The same reaction in each source database:
- SABIO-RK 3948: H2O + N-Substituted aminoacyl-tRNA = tRNA + N-Substituted amino acid
